Pathway figure: Generalised overview of respiration including glycolysis in the cytosol; pentose phosphate pathway in the cytosol and plastids; tricarboxylic acid (TCA) cycle and oxidative phosphorylation in the mitochondria
Paper: Regulation of the Central Carbon Metabolism in Apple Fruit Exposed to Postharvest Low-Oxygen Stress. Jelena Boeckx, et al. Front Plant Sci. 2019;10:1384. PMC6831743, Figure 2
Automatic matches of the figure's words to Homo sapiens gene names (unchecked): WDTC1
